Caption: General overview of the metabolic pathway of 4,4-MDI as proposed by and , ).
Paper: Biomonitoring for Occupational Exposure to Diisocyanates: A Systematic Review. Bernice Scholten, et al. Ann Work Expo Health. 2020 Jul;64(6):569-585. PMC7328470, Figure 1
Pathway figure: General overview of the metabolic pathway of 4,4-MDI as proposed by  and , )
